cylindrospermopsin
Rattus norvegicus, Comparative Toxicogenomics Database, MeSH C089595

Cylindrospermopsin results in increased expression of mRNA:
- Bax, Cat, Gpx1, Sod1, Tp53 (PMID 34687773)

Cylindrospermopsin results in increased expression of protein:
- Bax, Tp53 (PMID 34687773)

Cylindrospermopsin results in decreased expression of mRNA:
- Bcl2 (PMID 34687773)

Cylindrospermopsin results in decreased expression of protein:
- Bcl2 (PMID 34687773)

Cylindrospermopsin results in increased activity of protein:
- Cat (PMID 34687773)

Effects on cell and tissue processes:
- cylindrospermopsin affects actin filament organization, in Aorta, Myocytes, Smooth Muscle, Cell Line (PMID 34687773)
- cylindrospermopsin results in increased apoptotic process, in Aorta, Myocytes, Smooth Muscle, Cell Line (PMID 34687773)
- cylindrospermopsin results in decreased cellular metabolic process, in Aorta, Myocytes, Smooth Muscle, Cell Line (PMID 34687773)
- cylindrospermopsin results in increased cellular response to DNA damage stimulus, in Aorta, Myocytes, Smooth Muscle, Cell Line (PMID 34687773)
- cylindrospermopsin results in increased glutathione peroxidase activity, in Aorta, Myocytes, Smooth Muscle, Cell Line (PMID 34687773)
- cylindrospermopsin affects reactive oxygen species metabolic process, in Aorta, Myocytes, Smooth Muscle, Cell Line, Intracellular Space (PMID 34687773)
- [cylindrospermopsin affects reactive oxygen species metabolic process] which results in increased abundance of Reactive Oxygen Species, in Aorta, Myocytes, Smooth Muscle, Cell Line, Intracellular Space (PMID 34687773)
- cylindrospermopsin results in increased superoxide dismutase activity, in Aorta, Myocytes, Smooth Muscle, Cell Line (PMID 34687773)
- cylindrospermopsin results in decreased wound healing, spreading of cells, in Aorta, Myocytes, Smooth Muscle, Cell Line (PMID 34687773)
